A compound

Properties
  Formula: C12H10O2S
  Exact mass: 218.0402
  Mol weight: 218.2716

Reactions
  this compound + NAD+ <=> 1,2-Dihydroxydibenzothiophene + NADH + H+ (R05310, EC 1.3.1.60)

Name of this compound: cis-1,2-Dihydroxy-1,2-dihydrodibenzothiophene
KEGG compound C06721

Cross-references
  PubChem: 8944
  ChEBI: 16941 182624
  NIKKAJI: J2.763.685C
